Glycolysis

Organism: Bacillus subtilis 168
Source: SubtiWiki functional category

Parent categories: Metabolism > Carbon metabolism > Carbon core metabolism

Genes and their functions:
- cggR (BSU_33950): transcriptional regulator
   product: central glycolytic genes regulator
   reaction: transcription repression of the glycolytic gapA operon
   effectors: fructose-1,6-bisphosphate [PMID 38842936, 29923648, 12622823] and dihydroxyacetone-P [PMID 38842936], glucose-6-P and fructose-6-P [PMID 18554327] act as inducer and result in release of cggR from the DNA
   localization: cytoplasma [PMID 20572937]
- eno (BSU_33900): enzyme in glycolysis/ gluconeogenesis
   product: enolase
   EC: 4.2.1.11
   reaction: (2R)-2-phosphoglycerate => H2O + PEP (according to UniProt)
   cofactors: Mg2+
   effectors: Inhibited by EDTA [PMID 25885]
   kinetics: reversible Michaelis-Menten [PMID 25885]
   modification: phosphorylation on Thr-141 AND Ser-259 AND Tyr-281 AND Ser-325 [PMID 17218307, 16493705, 17726680]
   localization: cytoplasm [PMID 16479537, 27708634]; membrane associated [PMID 18763711]; aggregates at the cel poles of some cells [PMID 29439991]; exported, this requires a long, unbent helix (from A108 to L126) [PMID 15003462, 21856851]
- fbaA (BSU_37120): enzyme in glycolysis/ gluconeogenesis
   product: fructose-1,6-bisphosphate aldolase
   EC: 4.1.2.13
   reaction: D-fructose-1,6-bisphosphate => D-glyceraldehyde-3-P + dihydroxyacetone-P (according to UniProt)
   cofactors: Zn2+ (Metalloenzyme)
   effectors: Inhibited by 2-oxoglutarate, oxaloacetate and pyruvate [PMID 24624] [PMID 15125960]; Activated by NH4+ [PMID 15125960]
   modification: phosphorylation on Thr-212 and Thr-234 [PMID 17218307]
- gapA (BSU_33940): catabolic enzyme in glycolysis
   product: glyceraldehyde-3-phosphate dehydrogenase
   EC: 1.2.1.12
   reaction: D-glyceraldehyde-3-P + NAD+ + phosphate => 1,3-bisphosphoglycerate + H+ + NADH (according to UniProt); This reaction is part of glycolysis
   cofactors: NAD+ (does not accept NADP+) [PMID 10799476]
   kinetics: Michaelis-Menten [PMID 10799476]
   modification: phosphorylated on Arg-199 [PMID 31221751, 22517742]; Phosphorylation on (Ser-148 OR Ser-151 OR Thr-153 OR Thr-154) PubMed1, PubMed2; Reversible thiol modifications after exposure to toxic quinones [PMID 18673455]; Cys152-Cys156 form intramolecular disulfide in response to disulfide stress (diamide, NaOCl-stress) [PMID 21749987]
   localization: cytoplasm (Homogeneous) [PMID 16479537] [PMID 14600241]; loosely membrane associated [PMID 18763711]
- glcT (BSU_13880): control of glucose uptake
   product: transcriptional antiterminator of the ptsG-ptsH-ptsI operon
   reaction: transcription antiterminator , RNA-binding protein, binds the ptsG RAT sequence
   modification: phosphorylation (His104)
- mgsA (BSU_22480): bypass of glycolysis
   product: methylglyoxal synthase
   EC: 4.2.3.3
   reaction: dihydroxyacetone phosphate => methylglyoxal + phosphate (according to UniProt)
   effectors: non-phosphorylated crh interacts with mgsA to inhibit its activity [PMID 29514981, 21992469]
- pfkA (BSU_29190): catabolic enzyme in glycolysis
   product: 6-phosphofructokinase
   EC: 2.7.1.11
   reaction: ATP + β-D-fructose-6-P => ADP + β-D-fructose-1,6-bisphosphate + H+ (according to UniProt)
   cofactors: Mg2+
   effectors: Inhibited by citrate, PEP (Hill Coefficient 3) and Ca2+ (competes with Mg2+) in B. licheniformes [PMID 4269800].; Inhibited by ATP (competitively) and fructose-6-P (non-competitively) in G. stearothermophillus [PMID 8136379]; Activated by GDP and ADP in lower concentrations (1 mM); above that inhibition, competing with the ATP for the binding site (in G. stearothermophillus) [PMID 7873536]; Activated by NH4+ [PMID 7873536]
   kinetics: Allosteric Regulation (Reversible) [PMID 4269800]
   modification: phosphorylated on Arg-233 [PMID 22517742]
   localization: cytoplasm (homogeneous) [PMID 29439991, 16479537, 27708634]
- pgi (BSU_31350): enzyme in glycolysis / gluconeogenesis
   product: glucose-6-phosphate isomerase
   EC: 5.3.1.9
   reaction: aldehydo-D-glucose-6-P => keto-D-fructose-6-P (according to UniProt)
   effectors: competitively inhibited by 6-phosphogluconate (in B.caldotenax, B.stearothermophilus) [PMID 7400125]
   modification: phosphorylation on Thr-39 [PMID 17218307]; phosphorylated on Arg-5 [PMID 31221751]
   localization: cytoplasm (homogeneously distributed throughout the cell) [PMID 24825009]
- pgk (BSU_33930): enzyme in glycolysis/ gluconeogenesis
   product: phosphoglycerate kinase
   EC: 2.7.2.3
   reaction: 3-phosphoglycerate + ATP => 1,3-bisphosphoglycerate + ADP (according to UniProt)
   cofactors: Mg2 or Mn2 [PMID 7154941]
   effectors: Inhibited by Co2 , NDP and NMP [PMID 7154941]
   kinetics: Two Substrate Reversible Michaelis-Menten [PMID 7154941]
   modification: phosphorylation on Ser-183 AND Thr-299 [PMID 17218307], [PMID 17726680]
- pgm (BSU_33910): enzyme in glycolysis / gluconeogenesis
   product: 2,3-bisphosphoglycerate-independent phosphoglycerate mutase
   EC: 5.4.2.1
   reaction: (2R)-2-phosphoglycerate => 3-phosphoglycerate (according to UniProt)
   cofactors: Mn2+
   effectors: Inhibited by diverse divalent heavy-metal ions, EDTA and 2,3-butanedione [PMID 33963]; 2,3-Diphosphoglycerate has NO role on this enzyme regulation [PMID 33963]
   kinetics: Reversible Michaelis-Menten [PMID 33963]
   modification: phosphorylation on Ser-62 [PMID 17218307], [PMID 17726680]
   localization: Cytoplasm (Homogeneous) [PMID 16479537]
- ptsG (BSU_13890): glucose transport and phosphorylation, control of glcT activity
   product: glucose permease, trigger enzyme
   EC: 2.7.1.69
   reaction: transport and phosphorylation of glucose, receives a phosphate from HPr]] at the IIA domain (His-620), the phosphate group is then transferred to the IIB domain (Cys-461) an finally to the incoming glucose. In the absence of glucose, PtsG phosphorylates and thereby inactivates the transcriptional antiterminator glcT.; D-glucose + Nπ-phospho-L-histidyl-[protein] => D-glucose-6-P + L-histidyl-[protein] (according to UniProt)
   modification: transient  phosphorylation (HPr]]-dependent) on His-620, then internal phosphotransfer from His-620 to Cys-461
   localization: membrane protein [PMID 18763711]
- pyk (BSU_29180): catabolic enzyme in glycolysis, control of DNA replication
   product: pyruvate kinase
   EC: 2.7.1.40
   reaction: ADP + PEP → ATP + pyruvate [PMID 39998177]; GDP + PEP → GTP + pyruvate [PMID 39998177]; UDP + PEP → UTP + pyruvate [PMID 39998177]; CDP + PEP → CTP + pyruvate [PMID 39998177]; The reaction is irreversible under physiological conditions
   cofactors: Mg2+, K+
   effectors: activated by PEP (Hill Coefficient 1,8) [PMID 4623707] [PMID 3711058]; allosterically activated by AMP, this requires the extra C-terminal domain [PMID 39873491, 3711058]; activation by r5p and ADP, this requires the extra C-terminal domain [PMID 39873491, 3711058]; inhibition by ADP and fructose-1,6-bisphosphate in high concentrations; and ATP, this requires the extra C-terminal domain [PMID 39873491, 3711058]
   modification: phosphorylation on Ser36 [PMID 17218307], [PMID 16493705], phosphorylation on Ser536 or Ser546 [PMID 17726680], please note that the Ser is not on position 536 but rather at 538
   localization: cytoplasm [PMID 16479537]
- tpi (BSU_33920): enzyme in glycolysis/ gluconeogenesis
   product: triosephosphate isomerase
   EC: 5.3.1.1
   reaction: D-glyceraldehyde-3-P => dihydroxyacetone-P (according to UniProt)
   effectors: inhibited by 2-phosphoglycolate (in B. stearothermophilus) [PMID 8580851]
   modification: phosphorylation on Ser-213 [PMID 17218307]
   localization: cytoplasm (homogeneously distributed throughout the cell) [PMID 24825009, 16479537]
